Curated chemical-gene interactions, Comparative Toxicogenomics Database
Organism: Tegillarca granosa

Effects on cell and tissue processes:
- [bisphenol A results in increased neurotransmitter metabolic process] which results in increased abundance of the compound, in Gills (PMID 32806413)
- Polystyrenes promotes the reaction [[bisphenol A results in increased neurotransmitter metabolic process] which results in increased abundance of the compound], in Hemocytes (PMID 32806413)

Compound: Acetylcholine (MeSH D000109)
